GAPDH
Type: protein
Organism: Homo sapiens
Identifier: P04406
Protein name: Glyceraldehyde-3-phosphate dehydrogenase

Targets:
GAPDH up-regulates the quantity of 3-phosphonato-D-glyceroyl phosphate(4-) (small molecule) by chemical modification. PMID 11724794
GAPDH down-regulates the quantity of D-glyceraldehyde 3-phosphate(2-) (small molecule) by chemical modification. PMID 11724794